NAD(+) biosynthesis in Syntrophotalea carbinolica (strain DSM 2380 / NBRC 103641 / GraBd1) (Pelobacter carbinolicus)

Class: Cofactor biosynthesis

Sub-pathway: deamido-NAD(+) from nicotinate D-ribonucleotide
Step 1 of 1: Probable nicotinate-nucleotide adenylyltransferase, gene nadD (Pcar_2578), UniProt Q3A1E1, EC 2.7.7.18
  nicotinate beta-D-ribonucleotide + ATP + H(+) = deamido-NAD(+) + diphosphate [RHEA:22860]
  Function: Catalyzes the reversible adenylation of nicotinate mononucleotide (NaMN) to nicotinic acid adenine dinucleotide (NaAD).
  Evidence for the pathway: by sequence model
